Relations of Homo sapiens AMER3 in Comparative Toxicogenomics Database, through Pathway Commons

AMER3 is affected by Aflatoxin B2 alpha [PMID 30157460]; Arsenic [PMID 25304211]; aflatoxin M1 [PMID 30928695]; benzo[a]pyrene [PMID 27901495]; benzo[e]pyrene [PMID 30157460]; cadmium atom [PMID 35301059]; copper(II) sulfate [PMID 19549813]; methapyrilene [PMID 30157460]; rotenone [PMID 29955902].